# Histamine N-methyltransferase (Histamine N-methyltransferase B, hnmt-b, UniProt Q7SYS9)

Organism: Xenopus laevis
EC: 2.1.1.8

## Function
Inactivates histamine by N-methylation. Plays an important role in degrading histamine and in regulating the airway response to histamine.

## Reactions catalysed
S-Adenosylmethionine + Histamine => S-Adenosylhomocysteine + 1-Methylhistamine